LMO4 (Homo sapiens): relations recorded in Comparative Toxicogenomics Database
Gene-to-gene relations here were derived automatically, often by joining two papers through a shared chemical. They need not mean that one gene acts on the other.

LMO4 has its expression controlled by NOG [PMID 27188386]; PPARA [PMID 19710929].
LMO4 is affected by 2,3,7,8-tetrachlorodibenzodioxine [PMID 20106945, 21632981]; CGP 52608 [PMID 28238834]; aflatoxin B1 [PMID 27153756]; all-trans-retinoic acid [PMID 23724009]; arsenite(3-) [PMID 23974009]; benzo[a]pyrene [PMID 27901495]; benzo[a]pyrene diol epoxide I [PMID 20382639]; bisphenol A [PMID 29275510, 32145629]; carbamazepine [PMID 25979313]; chloropicrin [PMID 26352163]; copper(II) sulfate [PMID 19549813]; cyclosporin A [PMID 20106945, 22147139]; dorsomorphin [PMID 27188386]; entinostat [PMID 26272509, 27188386]; ethanol [PMID 29432896]; leflunomide [PMID 28988120]; methotrexate [PMID 24449571]; methylmercury chloride [PMID 28001369]; nickel atom [PMID 24768652]; paracetamol [PMID 21420995, 29067470, 33387578]; phenylmercury acetate [PMID 26272509, 27188386]; pirinixic acid [PMID 19710929]; potassium dichromate [PMID 11678601]; progesterone [PMID 18037150]; sulforaphane [PMID 31838189].
LMO4 is affected by temozolomide [PMID 31758290]; thapsigargin [PMID 22378314]; triadimefon [PMID 26705709]; trichostatin A [PMID 24935251, 26272509, 27188386]; tunicamycin [PMID 22378314]; urethane [PMID 28818685]; valproic acid [PMID 17292431, 17963808, 19136453, 25979313, 26272509, 27188386 and 2 more].
LMO4 is in a complex with RORA.